lovastatin biosynthesis

Organisms with evidence: Aspergillus terreus
Source: MetaCyc
The source copy stores no step order; order and directions below are inferred from shared metabolites.

Identifier: PWY-7535
Pathway class: Metabolic Regulator Biosynthesis
Expected taxonomic range: Fungi

Reaction steps:
1. S-adenosyl-L-methionine + 9 malonyl-CoA + lovastatin nonaketide synthase + 11 NADPH + 19 H+ => dihydromonacolin L-[lovastatin nonaketide synthase] + S-adenosyl-L-homocysteine + 9 CO2 + 9 coenzyme A + 6 H2O + 11 NADP+ (EC 2.3.1.161; 2.3.1.161-RXN)
   enzyme: lovastatin nonaketide synthase [Aspergillus terreus], encoded by lovB (Q9Y8A5) + lovC (Q9Y7D0)
   follows step 2
2. dihydromonacolin L-[lovastatin nonaketide synthase] + H2O => lovastatin nonaketide synthase + dihydromonacolin L acid + H+ (EC 3.1.2.31; RXN-15690)
   enzyme: dihydromonacolin L-[lovastatin nonaketide synthase] thioesterase [Aspergillus terreus], encoded by lovG (ATEG_09962)
3. dihydromonacolin L acid + oxygen + a reduced [NADPH-hemoprotein reductase] => 3α-hydroxy-3,5-dihydromonacolin L acid + an oxidized [NADPH-hemoprotein reductase] + H2O (RXN-15671)
   enzyme: dihydromonacolin L hydroxylase [Aspergillus terreus], encoded by lovA (Q9Y7C8)
4. 3α-hydroxy-3,5-dihydromonacolin L acid => monacolin L acid + H2O (RXN-15672; spontaneous)
5. monacolin L acid + oxygen + a reduced [NADPH-hemoprotein reductase] => monacolin J acid + an oxidized [NADPH-hemoprotein reductase] + H2O (EC 1.14.14.125; RXN-15674)
   enzyme: monacolin L hydroxylase [Aspergillus terreus], encoded by lovA (Q9Y7C8)
6. S-adenosyl-L-methionine + 2 malonyl-CoA + a holo-2-methylbutanoyl-[polyketide synthase] + 2 NADPH + 3 H+ => (S)-2-methylbutanoyl-[2-methylbutanoate polyketide synthase] + S-adenosyl-L-homocysteine + 2 CO2 + 2 coenzyme A + H2O + 2 NADP+ (EC 2.3.1.244; RXN-15718)
   enzyme: 2-methylbutanoate polyketide synthase [Aspergillus terreus], encoded by lovF (Q9Y7D5)
   follows step 7
7. monacolin J acid + (S)-2-methylbutanoyl-[2-methylbutanoate polyketide synthase] => lovastatin acid + a holo-2-methylbutanoyl-[polyketide synthase] (EC 2.3.1.238; RXN-15694)
   enzyme: monacolin J acid methylbutanoate transferase [Aspergillus terreus], encoded by lovD (Q9Y7D1)
   follows step 5

Genes (6): lovB, lovC, lovG, lovA, lovF, lovD
